EC 3.4.21.B26: proprotein convertase 5 (BRENDA) (part 1 of 2)
Reaction: cleavage at the RX(K/R)R consensus motif. Release of mature proteins from their proproteins by cleavage of Arg-Xaa-Yaa-Arg-/-Zaa bonds, where Xaa can be any amino acid and Yaa is Arg or Lys.
Class: Hydrolases > Acting on peptide bonds (peptidases) > Serine endopeptidases
Synonyms: convertase PC5/6, PC5, PC5-A, PC5-B, PC5/6, PC5/6A, PC5A, PC5B, PC6, PCSK5, prohormone convertase 5, prohormone convertase 5/6, proprotein convertase 5/6, proprotein convertase 5/6A, proprotein convertase PC5/6, proprotein convertase subtilisin/kexin type 5, S08.076, subtilisin/kexin type 5

Protein in Mus musculus: studied in [Basak 2001, De Strooper 1995, De Bie 1996, Seidah 2004, Essalmani 2006, Dikeakos 2007, Sun 2009, Fritzsche 2011]; Pcsk5 (Q04592) [Tang 2005, Seidah 2008, Mayer 2008, Reynolds Nicole  2006, Padua 2008, Essalmani 2008, Xiao 2008, Hoac 2018]; Pcsk5 (Q04592) (precursor) [Stein 2006]
Natural substrates and products in Mus musculus: death at birth of the PC5/6-deficient embryos [Seidah 2008]; preprohepcidin + H2O -> ? (key role of the convertases furin, PACE4, PC5 and/or PC7 in the generation and secretion of active hepcidin) [Padua 2008]; human immunodeficiency virus type 1 Vpr + H2O -> ? (undergoes proteolytic processing at a very well conserved proprotein convertase cleavage site, R85QRR88-/-, proprotein convertases PC5 and PACE4 can efficiently process extracellular Vpr) [Xiao 2008]; osteopontin + H2O -> ? (Pcsk5/PCSK5 is temporally and spatially expressed with Opn/OPN (Spp1/SPP1) in osteoblasts and osteocytes, indicating that osteopontin could be a physiologically relevant substrate for PC5/6 or PC5/6-activated proteases in bone. Cleavage of osteopontin may modify the function of osteopontin in bone and/or modulate other enzymatic cleavages of osteopontin, leading to alterations in the bone phenotype) [Hoac 2018]
Substrates and products in Mus musculus: 2-aminobenzoic acid-SKKRKRRFLG-(3-nitro)-Tyr-A + H2O -> 2-aminobenzoic acid-SKKRKRR + FLG-(3-nitro)-Tyr-A (fluorogenic substrate encompassing the processing site of envelope glycoproteins of respiratory syncytial virus) [Basak 2001]; 2-aminobenzoyl-GGRRTRREAI-(3-nitro)-Tyr-A + H2O -> 2-aminobenzoyl-GGRRTRR + EAI-(3-nitro)-Tyr-A (fluorogenic substrate encompassing the processing site of envelope glycoproteins of ebola virus) [Basak 2001]; 2-aminobenzoyl-RNTPRERKKRGL-(3-nitro)-Tyr-A + H2O -> 2-aminobenzoyl-RNTPRERKKR + GL-(3-nitro)-Tyr-A [Basak 2001]; 2-aminobenzoyl-RNTPRERRRKKRGL-(3-nitro)-Tyr-A + H2O -> 2-aminobenzoyl-RNTPRERRRKKR + GL-(3-nitro)-Tyr-A (fluorogenic substrate encompassing the processing site of envelope glycoproteins of Hong Kong virus) [Basak 2001]; 2-aminobenzoyl-RNTPRKKRGL-(3-nitro)-Tyr-A + H2O -> 2-aminobenzoyl-RNTPRKKR + GL-(3-nitro)-Tyr-A [Basak 2001]; 2-aminobenzoyl-RNTPRRRKKRGL-(3-nitro)-Tyr-A + H2O -> 2-aminobenzoyl-RNTPRRRKKR + GL-(3-nitro)-Tyr-A [Basak 2001]; 2-aminobenzoyl-SKKRKRRFLG-(3-nitro)-Tyr-A + H2O -> 2-aminobenzoyl-SKKRKRR + FLG-(3-nitro)-Tyr-A [Basak 2001]; no substrate: amyloid-beta precursor protein [De Strooper 1995]; pro-von Willebrand factor + H2O -> von Willebrand factor + ? [De Strooper 1995]; pro-cocaine- and amphetamine-regulated transcript precursor + H2O -> bioactive pro-cocaine- and amphetamine-regulated transcript I + bioactive pro-cocaine- and amphetamine-regulated transcript II + ? (PC5/6A preferentially cleaves the pairs of basic sites, KR/KK, of the CART precursor isoforms) [Stein 2006]; ADAMTS-4 + H2O -> ? [Mayer 2008]; endothelial lipase + H2O -> ? [Mayer 2008]; Lefty protein + H2O -> ? [Mayer 2008]; PCSK9 + H2O -> truncated PCSK9-DELTAN218 + ? [Mayer 2008]; pyroglutamic acid-RTKR-7-amido-4-methylcoumarin + H2O -> pyroglutamic acid-RTKR + 7-amino-4-methylcoumarin [Mayer 2008]; osteopontin + H2O -> ? (the enzyme (PC5/6A) efficiently and completely cleaves human osteopontin into three distinct fragments migrating at about 50 kDa, about 18 kDa, and 16 kDa, with evidence for the predicted cleavage sites being at 168RSKSKKFR175-/- and 241KQSR244-/-. PC5/6 also partially cleaves mouse osteopontin to release fragments of about 30 kDa and 29 kDa) [Hoac 2018]
Metals and ions in Mus musculus: Ca2+ (0.2-1 mM required for maximal activity of both isoforms) [Seidah 2004]
Activators (+) in Mus musculus: the activation of PC5A is stimulated by incubation of Y1 cells with adrenocorticotropic hormone or 8-Br-cAMP [Mayer 2008]
Inhibitors (-) in Mus musculus: 14-dehydroandrographolide succinoyl monoester (syn: SEA, 0.25 mM) [Basak 2001]; prosegment of human furin [Seidah 2008]; PC5 protein expression is reduced in the presence of PC5-1 and PC5-2 pSUPER siRNA vectors [Reynolds Nicole  2006]; antitrypsin-Portland (alpha1-antitrypsin-PDX) [Fritzsche 2011]; decanonyl-RVKR-chloromethylketone [Fritzsche 2011]; hexa-D-arginine [Fritzsche 2011]; nona-D-arginine [Fritzsche 2011]; transforming growth factor beta-binding protein-2 [Fritzsche 2011]; transforming growth factor beta-binding protein-3 [Fritzsche 2011]
KM in Mus musculus: 0.0021 mM for 2-aminobenzoyl-RNTPRERKKRGL-(3-nitro)-Tyr-A (pH 7, 37°C) [Basak 2001]; 0.0031 mM for 2-aminobenzoyl-SKKRKRRFLG-(3-nitro)-Tyr-A (pH 7, 37°C) [Basak 2001]; 0.0031 mM for 2-aminobenzoyl-GGRRTRREAI-(3-nitro)-Tyr-A (pH 7, 37°C) [Basak 2001]; 0.0033 mM for 2-aminobenzoyl-RNTPRRRKKRGL-(3-nitro)-Tyr-A (pH 7, 37°C) [Basak 2001]; 0.0042 mM for 2-aminobenzoyl-RNTPRKKRGL-(3-nitro)-Tyr-A (pH 7, 37°C) [Basak 2001]; 0.0051 mM for 2-aminobenzoyl-RNTPRERRRKKRGL-(3-nitro)-Tyr-A (pH 7, 37°C) [Basak 2001]
Function in Mus musculus: malfunction (gene inactivation of PC5/6 leads to lethality at birth, the lack of PC5/6 in enterocytes results in a significantly higher tumor number in the duodenum, the absence of PC5/6 is also associated with a premature mortality of ApcMin/+ mice that harbor a heterozygote multiple intestinal neoplasia mutation in the adenomatous polyposis coli gene) [Sun 2009]; physiological function (the proprotein convertase PC5/6 is protective against intestinal tumorigenesis) [Sun 2009]; malfunction (complete knockout of PC5/6 is lethal between E4.5-7.5) [Fritzsche 2011]; malfunction (PC5/6-knockout mouse embryos show developmental abnormalities, and reduced overall mineralization) [Hoac 2018]; physiological function (Pcsk5/PCSK5 is temporally and spatially expressed with Opn/OPN (Spp1/SPP1) in osteoblasts and osteocytes, indicating that osteopontin could be a physiologically relevant substrate for PC5/6 or PC5/6-activated proteases in bone. Cleavage of osteopontin may modify the function of osteopontin in bone and/or modulate other enzymatic cleavages of osteopontin, leading to alterations in the bone phenotype) [Hoac 2018]
Localisation in Mus musculus: Golgi apparatus (PC5-B) [De Bie 1996]; membrane (PC5-B) [De Bie 1996]; soluble (PC5-A) [De Bie 1996]; membrane (PC5-B isoform) [Seidah 2004]; membrane (PC5B-isoform) [Essalmani 2006]; membrane (PC5A is complexed to its prosegment at the plasma membrane) [Mayer 2008]; membrane (the membrane-bound isoform is mostly expressed in intestine and kidney) [Fritzsche 2011]; soluble (major isoform) [Fritzsche 2011]; membrane (proprotein convertase 5/6 (PC5/6) has two splice variants: soluble PC5/6A and membrane-bound PC5/6B) [Hoac 2018]; soluble (proprotein convertase 5/6 (PC5/6) has two splice variants: soluble PC5/6A and membrane-bound PC5/6B) [Hoac 2018]
Source tissue in Mus musculus: pancreas [De Bie 1996]; PC5 is 6fold increased in decidualized uterine horn, independent of embryo implantation, whereas it is low to undetectable in control hormone-primed nondecidualized uterine horn [Tang 2005]; adrenal cortex [Seidah 2004, Fritzsche 2011]; AtT-20 cell [Seidah 2004]; brain [Seidah 2004]; endothelial cell [Seidah 2004, Fritzsche 2011]; gut [Seidah 2004]; Sertoli cell [Seidah 2004]; testis [Seidah 2004]; 3T3-L1 cell [Essalmani 2006]; adrenal cortex (richest source of PC5A) [Essalmani 2006]; adult [Essalmani 2006]; aorta (PC5A dominates) [Essalmani 2006]; brain cortex (PC5A dominates) [Essalmani 2006]; cerebellum (PC5A dominates) [Essalmani 2006]; colon (PC5B dominates) [Essalmani 2006]; duodenum (PC5B dominates) [Essalmani 2006]; embryo [Essalmani 2006, Fritzsche 2011]; heart (PC5A dominates) [Essalmani 2006]; hippocampus (furture hippocampus, CA3 region) [Essalmani 2006]; ileum (PC5B dominates) [Essalmani 2006]; incisor [Essalmani 2006]; intestine (richest source of PC5B) [Essalmani 2006]; jejunum (PC5B dominates) [Essalmani 2006]; kidney (PC5B dominates) [Essalmani 2006]; liver (both isoforms equally expressed) [Essalmani 2006]; lung (PC5A dominates) [Essalmani 2006]; first bronchial arch, wall of bulbus cordis, the nasal pit and pituitary, alphaT3-1 cell line, betaT3-1 cell line, AfT-20 cell line, CT26 cell line, CG-2 cell line, TM3-cell line, Ltk cell line and ES cell line [Essalmani 2006]; muscle (PC5A dominates) [Essalmani 2006]; Neuro-2a cell [Essalmani 2006]; NIH-3T3 cell [Essalmani 2006]; ovary (PC5A dominates) [Essalmani 2006]; primordium (pancreatic and adrenal primordium) [Essalmani 2006]; somite [Essalmani 2006]; spleen (PC5A dominates) [Essalmani 2006]; stomach (PC5A dominates) [Essalmani 2006]; testis (PC5A dominates) [Essalmani 2006]; umbilical cord [Essalmani 2006]; uterus (PC5A dominates) [Essalmani 2006]; Y-1 cell (most highly expressing PC5 line) [Essalmani 2006]; telencephalon (expressed in the telencephalon at embryonic day E15.5) [Seidah 2008]; intestinal cancer cell line [Reynolds Nicole  2006]; STC-1 cell [Reynolds Nicole  2006]; liver [Padua 2008]; stomach [Padua 2008]; colon [Sun 2009, Fritzsche 2011]; duodenum (highest expression in the duodenum) [Sun 2009]; enterocyte (in the small intestine PC5/6 is mainly expressed in enterocytes) [Sun 2009]; ileum [Sun 2009]; jejunum [Sun 2009]; small intestine (PC5/6 is highly expressed in the small intestine) [Sun 2009]; aorta [Fritzsche 2011]
Source tissue in Mus musculus: kidney [Fritzsche 2011]; small intestine [Fritzsche 2011]; bone (expressed during mouse development in many tissues including bone and tooth) [Hoac 2018]; MC3T3-E1 cell [Hoac 2018]; MLO-Y4 cell [Hoac 2018]; osteoblast (primary culture) [Hoac 2018]; osteocyte [Hoac 2018]; tooth (expressed during mouse development in many tissues including bone and tooth) [Hoac 2018]
Post-translational modification in Mus musculus: proteolytic modification (COOH-terminal cleavage of the membrane-bound PC5-B occurs along the secretory pathway, intracellular zymogen cleavage of pro-PC5-A) [De Bie 1996]
Variants in Mus musculus: Pcsk5delta4-deficient allele missing exon 4 that encodes the catalytic Asp173, delta4/delta4 genotype is embryonic lethal, heterozygote mice are healthy and fertile [Essalmani 2006]
Molecular weight in Mus musculus: 117000 Da (isoform PC5-A, SDS-PAGE) [De Bie 1996]; 69000 Da (SDS-PAGE, PC5 of a stable transfectant in AtT-20 cells) [Seidah 2004]; 110000 Da (Western blot analysis, PC5A isoform) [Essalmani 2006]; 65000 Da (SDS-PAGE) [Reynolds Nicole  2006]
Cloning in Mus musculus: 2 isoforms: PC5-A and PC5-B, expressed in AtT-20 cells [De Bie 1996]; expressed in GH3-CART cells [Stein 2006]; expressed in AtT-20 cells [Dikeakos 2007]; expressed in Y1 cells [Mayer 2008]
Names used in Mus musculus: PC5 [Basak 2001, De Strooper 1995, De Bie 1996, Tang 2005, Seidah 2004, Reynolds Nicole  2006, Padua 2008, Xiao 2008]; S08.076 (Merops ID) [De Strooper 1995]; PC5-A [Seidah 2004]; PC5-B [Seidah 2004]; PC5/6 [Seidah 2004, Stein 2006, Sun 2009, Fritzsche 2011]; PC6 [Seidah 2004]; PC5A [Essalmani 2006, Mayer 2008, Essalmani 2008]; PC5B [Essalmani 2006]; prohormone convertase 5/6 [Stein 2006]; PC5/6A [Dikeakos 2007]; convertase PC5/6 [Seidah 2008]; prohormone convertase 5 [Reynolds Nicole  2006]; proprotein convertase PC5/6 [Essalmani 2008, Fritzsche 2011]; proprotein convertase 5/6 [Sun 2009, Hoac 2018]; PCSK5 [Fritzsche 2011, Hoac 2018]; PC5/6A (proprotein convertase 5/6 (PC5/6) has two splice variants: soluble PC5/6A and membrane-bound PC5/6B) [Hoac 2018]; PC5/6B (proprotein convertase 5/6 (PC5/6) has two splice variants: soluble PC5/6A and membrane-bound PC5/6B) [Hoac 2018]

Protein in Homo sapiens: PCSK5 (Q92824) [Stawowy 2004, Okada 2005, Stawowy Philip 2005, Essalmani 2006, Benjannet 2006, Lee 2014, Heng 2015a, Paule 2012, Paule 2014, Lee 2015, Heng 2015b]; studied in [Seidah 2004, Fugere 2007, Remacle 2008, Fuller 2009, Kim 2011]
Natural substrates and products in Homo sapiens: protein tyrosine phosphatase kappa + H2O -> ? (the enzyme cleaves the ectodomain of protein tyrosine phosphatase kappa) [Kim 2011]; proform bone morphogenetic protein-2 + H2O -> mature bone morphogenetic protein-2 + ? [Lee 2014]; pro-integrin-alpha5 + H2O -> active integrin-alpha5 + ? (cleavage of the substrate into its heavy and light chains) [Paule 2012]; pro-integrin-alphaV + H2O -> active integrin-alphaV + ? (cleavage of the substrate into its heavy and light chains) [Paule 2012]; proform platelet-derived growth factor A + H2O -> mature platelet-derived growth factor A + ? (activation, the substrate is localized specifically to the apical surface of the luminal and glandular epithelium of uterine endometrium in the receptive phase, but barely detectable in the non-receptive phase) [Paule 2014]; alpha-dystroglycan + H2O -> ? (cleavage site (ANKKPPLPKRVRR312-/-QIHATPTP). Full-length alpha-dystroglycan in the human endometrial epithelium is a barrier for embryo attachment and removal of the N-terminus by proprotein convertase 5/6 regulates receptivity. Removal of alpha-dystroglycan N-terminus is an important posttranslational control of endometrial receptivity and uterine fluid) [Heng 2015b]
Substrates and products in Homo sapiens: both isoforms can cleave a number of fluorogenic substrates of general formula Arg/Lys-(Xaa)n-(Arg)-, where n= 2, 4, or 6 [Seidah 2004]; Val-Gln-Arg-Glu-Lys-Arg-Ala-Val-Gly-Leu + H2O -> ? (both isoforms are capable of processing the junction between gp120 and gp41 within the HIV-1 gp160 precursor) [Seidah 2004]; receptor protein tyrosine phosphatase + H2O -> ? [Stawowy Philip 2005]; PCSK9 + H2O -> PCSK9-DELTAN218 + ? (PC5/6A inactivates PCSK9 by cleavage at the motif RFHR218) [Benjannet 2006]; pyro-ERTKR-7-amido-4-methylcoumarin + H2O -> pyro-ERTKR + 7-amino-4-methylcoumarin [Fugere 2007]; substrate cleavage analysis. Strong preference of Arg at position P1 and P4 [Remacle 2008]; pGlu-Arg-Thr-Lys-Arg-methyl-7-amido-4-methylcoumarin + H2O -> ? [Remacle 2008]; development of a high-throughput immunohistochemic assay for human proprotein convertase 5/6 for detecting uterine receptivity, method evaluation, overview [Heng 2015a]; proform platelet-derived growth factor A + H2O -> mature platelet-derived growth factor A + ? (activation) [Paule 2014]; alpha-dystroglycan + H2O -> ? (cleavage site (ANKKPPLPKRVRR312-/-QIHATPTP)) [Heng 2015b]; ANKKPPLPKRVRRQIHATPTP + H2O -> ANKKPPLPKRVRR + QIHATPTP (a peptide representing alpha-dystroglycan amino acids 299-319 that encompasses the predicted PC6-cleavage site (ANKKPPLPKRVRR312-/-QIHATPTP)) [Heng 2015b]
Metals and ions in Homo sapiens: Ca2+ (dependent on) [Paule 2012]
Activators (+) in Homo sapiens: significant increase in PC5/6 mRNA levels in endometrial stromal cells treated with 17beta-estradiol plus medroxyprogesterone acetate during decidualization, whereas 17beta-estradiol alone has no effect [Okada 2005]
Inhibitors (-) in Homo sapiens: Alpha1-proteinase inhibitor (inhibits cleavage of Val-Gln-Arg-Glu-Lys-Arg-Ala-Val-Gly-Leu) [Seidah 2004]; PC5-silencing antisense oligonucleotides [Stawowy Philip 2005]; alpha1-PDX [Benjannet 2006]; D-Arg-Arg-Arg-Arg-Arg-Arg [Fugere 2007]; D-Arg-Arg-Arg-Arg-Arg-Arg-Arg-Arg-Arg [Fugere 2007]; L-Arg-Arg-Arg-Arg [Fugere 2007]; L-Arg-Arg-Arg-Arg-Arg [Fugere 2007]; L-Arg-Arg-Arg-Arg-Arg-Arg [Fugere 2007]; L-Arg-Arg-Arg-Arg-Arg-Arg-Arg [Fugere 2007]; L-Arg-Arg-Arg-Arg-Arg-Arg-Arg-Arg [Fugere 2007]; L-Arg-Arg-Arg-Arg-Arg-Arg-Arg-Arg-Arg [Fugere 2007]; decanoyl-Arg-Val-Lys-Arg-chloromethylketone (decreases enzyme activity and expression) [Lee 2014]
Ki in Homo sapiens: 0.000019 mM for D-Arg-Arg-Arg-Arg-Arg-Arg-Arg-Arg-Arg (in 20 mM Bis-Tris, pH 6.5, 1 mM CaCl2, at 37°C) [Fugere 2007]; 0.00015 mM for L-Arg-Arg-Arg-Arg-Arg-Arg-Arg-Arg-Arg (in 20 mM Bis-Tris, pH 6.5, 1 mM CaCl2, at 37°C) [Fugere 2007]; 0.000265 mM for D-Arg-Arg-Arg-Arg-Arg-Arg (in 20 mM Bis-Tris, pH 6.5, 1 mM CaCl2, at 37°C) [Fugere 2007]; 0.00043 mM for L-Arg-Arg-Arg-Arg-Arg-Arg (in 20 mM Bis-Tris, pH 6.5, 1 mM CaCl2, at 37°C) [Fugere 2007]; 0.00045 mM for L-Arg-Arg-Arg-Arg-Arg-Arg-Arg-Arg (in 20 mM Bis-Tris, pH 6.5, 1 mM CaCl2, at 37°C) [Fugere 2007]; 0.00045 mM for L-Arg-Arg-Arg-Arg-Arg (in 20 mM Bis-Tris, pH 6.5, 1 mM CaCl2, at 37°C) [Fugere 2007]; 0.000575 mM for L-Arg-Arg-Arg-Arg-Arg-Arg-Arg (in 20 mM Bis-Tris, pH 6.5, 1 mM CaCl2, at 37°C) [Fugere 2007]; 0.0025 mM for L-Arg-Arg-Arg-Arg (in 20 mM Bis-Tris, pH 6.5, 1 mM CaCl2, at 37°C) [Fugere 2007]
KM in Homo sapiens: 0.0021 mM for pGlu-Arg-Thr-Lys-Arg-methyl-7-amido-4-methylcoumarin [Remacle 2008]
Function in Homo sapiens: malfunction (specific lentiviral short hairpin RNA-mediated PC5/6A knockdown decreases bone morphogenetic protein-2 expression and maturation, decreases expression of squamous cell markers, and increases expression of ciliated cell markers. Enzyme inhibition by decanoyl-Arg-Val-Lys-Arg-chloromethylketone and bone morphogenetic protein receptor inhibition by LDN-193189 suppress squamous differentiation, promote mucociliary differentiation, and down-regulate the BMP-2/Smad1/5/8/p38 signaling pathways) [Lee 2014]; physiological function (involvement of the enzyme in squamous differentiation of human nasal epithelial cells possibly through up-regulation of the BMP-2/pSmad1/5/8/p38 signaling pathway) [Lee 2014]; metabolism (the enzyme is the proprotein convertase that is tightly regulated in the uterus during embryo implantation) [Heng 2015a]; physiological function (the enzyme is critical for receptivity establishment in women, endometrial enzyme is secreted into the uterine fluid, and levels correlate with receptivity status) [Heng 2015a]; evolution (the enzyme belongs to the Ca2+-dependent proprotein convertase family of enzymes) [Paule 2012]; malfunction (enzyme-knockout endometrial epithelial cells show reduced capacity to attach to trophoblast spheroids and bind to fibronectin compared with control. Knockdown of the enzyme decreases cell surface presentation of functional integrins-alpha1, alpha2, alpha5, alphaV and alphaVbeta5) [Paule 2012]; metabolism (the enzyme in the human endometrium is tightly regulated during receptivity for embryo implantation) [Paule 2012]; physiological function (pro-integrins-alpha in the endometrial epithelium are post-translationally cleaved by the enzyme into functional subunits for the binding of blastocyst and adhesion of extracellular matrix proteins, the enzyme is responsible for the post-translational cleavage of pro-integrin-alpha5 and integrin-alphaV into their heavy and light chains in HEC-1-A cells. The integrins are transmembrane glycoproteins, some of which play an important role in the adhesive interactions between the trophoblast (blastocyst) and uterine epithelium at implantation) [Paule 2012]; evolution (the enzyme is a serine protease of the proprotein convertase family) [Paule 2014]; physiological function (proprotein convertase 5/6 cleaves and activates platelet-derived growth factor A in the human endometrium in preparation for embryo implantation, overview. The enzyme plays an important role in converting precursor proteins into their active forms through specific proteolysis) [Paule 2014]
Function in Homo sapiens: malfunction (specific lentiviral short hairpin RNA-mediated PC5/6A knockdown decreases BMP-2 expression and maturation, decreases expression of squamous cell markers, and increases expression of ciliated cell markers) [Lee 2015]; physiological function (involvement of PC5/6A in squamous differentiation of human nasal epithelial cells. Overexpression of PC5/6A and BMP-2 in the human nasal epithelial cell line RPMI-2650 demonstrates that PC5/6A can activate BMP-2) [Lee 2015]; malfunction (PC6 knockdown reduces removal of alpha-dystroglycan N-terminus from endometrial epithelial cell surface and blastocyst adhesion) [Heng 2015b]; physiological function (full-length alpha-dystroglycan in the human endometrial epithelium is a barrier for embryo attachment and removal of the N-terminus by proprotein convertase 5/6 regulates receptivity. Removal of alpha-dystroglycan N-terminus is an important posttranslational control of endometrial receptivity and uterine fluid) [Heng 2015b]
Expression in Homo sapiens: down-regulated (decanoyl-Arg-Val-Lys-Arg-chloromethylketone decreases enzyme activity and expression) [Lee 2014]; up-regulated (the enzyme is up-regulated in the human endometrium specifically at the time of epithelial receptivity) [Paule 2014]; down-regulated (decanoyl-Arg-Val-Lys-Arg-chloromethylketone decreases expression of PC5/6A) [Lee 2015]
Localisation in Homo sapiens: cytoplasm [Okada 2005]; plasma membrane [Benjannet 2006]; extracellular (the endometrial PC6 is secreted into the uterine fluid) [Heng 2015a]; cell surface [Paule 2012]; extracellular [Paule 2012]
Source tissue in Homo sapiens: carotid plaque [Stawowy 2004]; myofibroblast [Stawowy 2004]; adrenal cortex [Seidah 2004]; endothelial cell [Seidah 2004, Stawowy Philip 2005]; CD4+ cell line [Seidah 2004]; endometrial cell line (decidualized and undecidualized cells) [Okada 2005]; stromal cell [Okada 2005]; macrophage [Stawowy Philip 2005]; monocyte [Stawowy Philip 2005]; umbilical vein endothelial cell line [Stawowy Philip 2005]; vascular smooth muscle cell [Stawowy Philip 2005]; A-431 cell [Essalmani 2006]; A-549 cell [Essalmani 2006]; Caco-2 cell [Essalmani 2006]; HEK-293 cell [Essalmani 2006]; HeLa cell [Essalmani 2006]; Hep-G2 cell [Essalmani 2006]; HT-1080 cell [Essalmani 2006]; HT-29 cell [Essalmani 2006, Kim 2011]; Huh-7 cell [Essalmani 2006]; HUVEC cell [Essalmani 2006]; JURKAT cell [Essalmani 2006]; LoVo cell [Essalmani 2006]; MCF-7 cell [Essalmani 2006]; NCI-H146 cell line, NCI-H345 cell line, NCI-A520 cell line, LoVo-C5 cell line, BON-1 cell line [Essalmani 2006]; optic nerve (PC5 is limited to the glia and the retina of the optic nerve head) [Fuller 2009]; retina (PC5 is limited to the glia and the retina of the optic nerve head) [Fuller 2009]; Colo-205 cell [Kim 2011]; colorectal adenocarcinoma cell [Kim 2011]; HCT-116 cell [Kim 2011]; SW-620 cell [Kim 2011]; WiDr cell [Kim 2011]; epithelium (nasal) [Lee 2014]; commercial preparation (recombinant enzyme) [Heng 2015a]; uterine endometrium (high enzyme expression level during receptive phase) [Heng 2015a]; uterus [Heng 2015a]; HEC-1-A cell [Paule 2012]; uterine endometrium [Paule 2012]; uterine endometrium (the enzyme is up-regulated in the human endometrium specifically at the time of epithelial receptivity) [Paule 2014]; nasal epithelium cell line (significant increase in the expression of PC5/6A in a retinoic acid deficiency-induced squamous metaplasia model of cultured human nasal epithelial cells) [Lee 2015]; nasal polyp (highly expressed in metaplastic squamous epithelium of human nasal polyps) [Lee 2015]
Variants in Homo sapiens: stable knockout of the enzyme in HEC-1-A cells by specific siRNA [Paule 2012]; knockout of the enzyme by siRNA [Paule 2014]
Molecular weight in Homo sapiens: 117000 Da (SDS-PAGE, PC5-A isoform) [Seidah 2004]; 170000 Da (SDS-PAGE, PC5-B isoform) [Seidah 2004]; 65000 Da (Western blot analysis, C-terminally truncated form in decidualized endometrial stromal cells) [Okada 2005]; 117000 Da (Western blot analysis, mature form in decidualized endometrial stromal cells) [Okada 2005]; 126000 Da (Western blot analysis, proform in decidualized endometrial stromal cells) [Okada 2005]
Cloning in Homo sapiens: expressed in HEK-293 cells [Benjannet 2006]; expressed in Schneider 2 cells [Fugere 2007]; expressed in CHO cells [Kim 2011]; real-time RT-PCR enzyme expression analysis in wild-type and enzyme knockout HEC-1-A cells [Paule 2012]
Purification in Homo sapiens: Mono Q HR column chromatography, HIC 6FF column chromatography, and Superdex 200 gel filtration [Fugere 2007]; Ni2+-column chromatography, gel filtration [Kim 2011]
Application in Homo sapiens: medicine (carotid atherosclerotic lesions obtained by endaterectomy contain PC5, PC5 colocalizes with av integrin) [Stawowy 2004]; medicine (crucial role in prorenin activation within the adrenal cortex or in HIV gp160 processing in CD4+ cells, major impact on cellular proliferation and on sexual differentiation, involvement in food metabolism) [Seidah 2004]; medicine (PC5/6 plays a key role for decidualization in human endometrium and its action is necessary for prolactin production from endometrial stromal cells) [Okada 2005]; medicine (PC5 is a potential contributor to the initiation, progression, and complications of atherosclerosis and restenosis, targeting PC5 will likely provide novel anti-atherosclerosis strategies) [Stawowy Philip 2005]; medicine (PC5/6A is involved in squamous differentiation of human nasal epithelial cells, possibly through up-regulation of the BMP-2/pSmad1/5/8/p38 signaling pathway, pointing to a potential therapeutic target for the prevention of chronic airway diseases that exhibit squamous metaplasia) [Lee 2015]
Names used in Homo sapiens: PC5 [Stawowy 2004, Seidah 2004, Stawowy Philip 2005, Essalmani 2006, Fuller 2009]; PC5/6 [Okada 2005, Fugere 2007, Remacle 2008, Paule 2012]; PC5/6A [Benjannet 2006, Lee 2014, Heng 2015a, Lee 2015]; PC5A [Kim 2011]; subtilisin/kexin type 5 [Kim 2011]; proprotein convertase 5/6A [Lee 2014, Lee 2015]; PC6 [Heng 2015a, Paule 2012, Paule 2014, Heng 2015b]; PCSK5 (UniProt) [Heng 2015a]; proprotein convertase 5/6 [Heng 2015a, Paule 2012, Paule 2014, Heng 2015b]; proprotein convertase subtilisin/kexin type 5 (UniProt) [Heng 2015a]

References:
[Basak 2001] Basak, A.; Zhong, M.; Munzer, J.S.; Chretien, M.; Seidah, N.G. Implication of the proprotein convertases furin, PC5 and PC7 in the cleavage of surface glycoproteins of Hong Kong, Ebola and respiratory syncytial viruses: a comparative analysis with fluorogenic peptides (2001), Biochem. J., 353, 537-545.
[De Strooper 1995] De Strooper, B.; Creemers, J.W.; Moechars, D.; Huylebroeck, D.; Van De Ven, W.J.; Van Leuven, F.; Van den Berghe, H. Amyloid precursor protein is not processed by furin, PACE 4, PC1/3, PC2, PC4 and PC5/6 of the furin family of proprotein processing enzymes (1995), Biochim. Biophys. Acta, 1246, 185-188.
[De Bie 1996] De Bie, I.; Marcinkiewicz, M.; Malide, D.; Lazure, C.; Nakayama, K.; Bendayan, M.; Seidah, N.G. The isoforms of proprotein convertase PC5 are sorted to different subcellular compartments (1996), J. Cell. Biol., 135, 1261-1275.
[Stawowy 2004] Stawowy, P.; Kallisch, H.; Veinot, J.P.; Kilimnik, A.; Prichett, W.; Goetze, S.; Seidah, N.G.; Chretien, M.; Fleck, E.; Graf, K. Endoproteolytic activation of av integrin by proprotein convertase PC5 is required for Vascular smooth muscle cell adhesion to vitronectin and integrin-dependent signaling (2004), Circulation, 109, 770-776.
[Tang 2005] Tang, M.; Mikhailik, A.; Pauli, I.; Giudice, L.C.; Fazelabas, A.T.; Tulac, S.; Carson, D.D.; Kaufman, D.G.; Barbier, C.; Creemers, J.W.; Tabibzadeh, S. Decidual differentiation of stromal cells promotes proprotein convertase 5/6 expression and lefty processing (2005), Endocrinology, 146, 5313-5320.
[Seidah 2004] Seidah, N.G.; Chretien, M. Proprotein convertase 5 (2004), Handbook of Proteolytic Enzymes (Barrett, A. J. , Rawlings, N. D. , Woessner, J. F. , Eds. ) Academic Press, 2, 1874-1877.
[Okada 2005] Okada, H.; Nie, G.; Salamonsen, L.A. Requirement for proprotein convertase 5/6 during decidualization of human endometrial stromal cells in vitro (2005), J. Clin. Endocrinol. Metab., 90, 1028-1034.
[Stawowy Philip 2005] Stawowy Philip, S.P.; Fleck Eckar, F.E. Proprotein convertases furin and PC5: targeting atherosclerosis and restenosis at multiple levels (2005), J. Mol. Med., 83, 865-875.
[Essalmani 2006] Essalmani, R.; Hamelin, J.; Marcinkiewicz, J.; Chamberland, A.; Mbikay, M.; Chretien, M.; Seidah, N.G.; Prat, A. Deletion of the gene encoding proprotein convertase 5/6 causes early embryonic lethality in the mouse (2006), Mol. Cell. Biol., 26, 354-361.
[Stein 2006] Stein, J.; Shah, R.; Steiner, D.F.; Dey, A. RNAi-mediated silencing of prohormone convertase (PC) 5/6 expression leads to impairment in processing of cocaine- and amphetamine-regulated transcript (CART) precursor (2006), Biochem. J., 400, 209-215.
[Dikeakos 2007] Dikeakos, J.D.; Mercure, C.; Lacombe, M.; Seidah, N.G.; Reudelhuber, T.L. PC1/3, PC2 and PC5/6A are targeted to dense core secretory granules by a common mechanism (2007), FEBS J., 274, 4094-4102.
[Seidah 2008] Seidah, N.G.; Mayer, G.; Zaid, A.; Rousselet, E.; Nassoury, N.; Poirier, S.; Essalmani, R.; Prat, A. The activation and physiological functions of the proprotein convertases (2008), Int. J. Biochem. Cell Biol., 40, 1111-1125.
[Benjannet 2006] Benjannet, S.; Rhainds, D.; Hamelin, J.; Nassoury, N.; Seidah, N.G. The proprotein convertase (PC) PCSK9 is inactivated by furin and/or PC5/6A: functional consequences of natural mutations and post-translational modifications (2006), J. Biol. Chem., 281, 30561-30572.
[Mayer 2008] Mayer, G.; Hamelin, J.; Asselin, M.; Pasquato, A.; Marcinkiewicz, E.; Tang, M.; Tabibzadeh, S.; Seidah, N.G. The regulated cell surface zymogen activation of the proprotein convertase PC5A directs the processing of its secretory substrates (2008), J. Biol. Chem., 283, 2373-2384.
[Fugere 2007] Fugere, M.; Appel, J.; Houghten, R.A.; Lindberg, I.; Day, R. Short polybasic peptide sequences are potent inhibitors of PC5/6 and PC7: use of positional scanning-synthetic peptide combinatorial libraries as a tool for the optimization of inhibitory sequences (2007), Mol. Pharmacol., 71, 323-332.
[Reynolds Nicole  2006] Reynolds Nicole , R.N.; Blum Aliss, B.A.; Kitagawa Kouk, K.K.; Beinfeld, M.C. Inhibition of PC5 expression decreases CCK secretion and increases PC2 expression (2006), Peptides, 27, 901-904.
[Padua 2008] Padua, M.B.; Hansen, P.J. Regulation of DNA synthesis and the cell cycle in human prostate cancer cells and lymphocytes by ovine uterine serpin (2008), BMC Cell Biol., 9, 5.
[Remacle 2008] Remacle, A.G.; Shiryaev, S.A.; Oh, E.S.; Cieplak, P.; Srinivasan, A.; Wei, G.; Liddington, R.C.; Ratnikov, B.I.; Parent, A.; Desjardins, R.; Day, R.; Smith, J.W.; Lebl, M.; Strongin, A.Y. Substrate cleavage analysis of furin and related proprotein convertases. A comparative study (2008), J. Biol. Chem., 283, 20897-20906.
[Essalmani 2008] Essalmani, R.; Zaid, A.; Marcinkiewicz, J.; Chamberland, A.; Pasquato, A.; Seidah, N.G.; Prat, A. In vivo functions of the proprotein convertase PC5/6 during mouse development: Gdf11 is a likely substrate (2008), Proc. Natl. Acad. Sci. USA, 105, 5750-5755.
[Xiao 2008] Xiao, Y.; Chen, G.; Richard, J.; Rougeau, N.; Li, H.; Seidah, N.G.; Cohen, E.A. Cell-surface processing of extracellular human immunodeficiency virus type 1 Vpr by proprotein convertases (2008), Virology, 372, 384-397.
[Fuller 2009] Fuller, J.A.; Brun-Zinkernagel, A.M.; Clark, A.F.; Wordinger, R.J. Subtilisin-like proprotein convertase expression, localization, and activation in the human retina and optic nerve head (2009), Invest. Ophthalmol. Vis. Sci., 50, 5759-5768.
[Sun 2009] Sun, X.; Essalmani, R.; Seidah, N.G.; Prat, A. The proprotein convertase PC5/6 is protective against intestinal tumorigenesis: in vivo mouse model (2009), Mol. Cancer, 8, 73.
[Kim 2011] Kim, Y.S.; Jung, J.A.; Kim, H.J.; Ahn, Y.H.; Yoo, J.S.; Oh, S.; Cho, C.; Yoo, H.S.; Ko, J.H. Galectin-3 binding protein promotes cell motility in colon cancer by stimulating the shedding of protein tyrosine phosphatase kappa by proprotein convertase 5 (2011), Biochem. Biophys. Res. Commun., 404, 96-102.
[Fritzsche 2011] Fritzsche, J.; Stawowy, P. Time for endothelial cell proprotein convertase PC5/6 in cardiovascular medicine? (2011), J. Mol. Med., 89, 1061-1063.
[Lee 2014] Lee, S.N.; Lee, D.H.; Lee, M.G.; Yoon, J.H. Proprotein convertase 5/6A is associated with BMP-2-induced squamous cell differentiation (2014), Am. J. Respir. Cell Mol. Biol., 52, 749-761.
[Heng 2015a] Heng, S.; Dynon, K.; Li, Y.; Edgell, T.; Walton, K.; Rombauts, L.J.; Vollenhoven, B.; Nie, G. Development of a high-throughput assay for human proprotein convertase 5/6 for detecting uterine receptivity (2015), Anal. Biochem., 475, 14-21.
[Paule 2012] Paule, S.; Aljofan, M.; Simon, C.; Rombauts, L.J.; Nie, G. Cleavage of endometrial alpha-integrins into their functional forms is mediated by proprotein convertase 5/6 (2012), Hum. Reprod., 27, 2766-2774.
[Paule 2014] Paule, S.; Nebl, T.; Webb, A.; Vollenhoven, B.; Rombauts, L.; Nie, G. Proprotein convertase 5/6 cleaves platelet-derived growth factor A in the human endometrium in preparation for embryo implantation (2014), Mol. Hum. Reprod., 21, 262-270.
[Lee 2015] Lee, S.; Lee, D.; Lee, M.; Yoon, J. Proprotein convertase 5/6A is associated with bone morphogenetic protein-2-induced squamous cell differentiation (2015), Am. J. Respir. Cell Mol. Biol., 52, 749-761 .
[Hoac 2018] Hoac, B.; Susan-Resiga, D.; Essalmani, R.; Marcinkiweicz, E.; Seidah, N.G.; McKee, M.D. Osteopontin as a novel substrate for the proprotein convertase 5/6 (PCSK5) in bone (2018), Bone, 107, 45-55 .
[Heng 2015b] Heng, S.; Paule, S.G.; Li, Y.; Rombauts, L.J.; Vollenhoven, B.; Salamonsen, L.A.; Nie, G. Posttranslational removal of alpha-dystroglycan N terminus by PC5/6 cleavage is important for uterine preparation for embryo implantation in women (2015), FASEB J., 29, 4011-4022 .